SUP35 (SGD:S000002579)
GO-CAM causal activity model. Organism: Saccharomyces cerevisiae S288C.

Annotated activities:
- SUP35 has mRNA binding [high throughput direct assay: PMID 23222640]
- SUP35 acts in nuclear-transcribed mRNA catabolic process, deadenylation-dependent decay [mutant phenotype: PMID 12923185]
- SUP35 acts in translational termination [direct assay: PMID 20947765]
- SUP35 has translation release factor activity [direct assay: PMID 20947765]
Other statements:
- SUP35 (located in cytoplasmic stress granule) [direct assay: PMID 23451152]
- SUP35 (located in cytosol) [high throughput direct assay: PMID 26928762]
- SUP35 (part of translation release factor complex) [direct assay: PMID 7556078]